# alpha,omega-Dicarboxylic acid
KEGG compound C04025

[Properties]
- Formula: C2H2O4(CH2)n

[Reactions]
- ATP + alpha,omega-Dicarboxylic acid + CoA <=> AMP + Diphosphate + omega-Carboxyacyl-CoA (R04157, EC 6.2.1.23)

[Cross-references]
- PubChem: 6731
